Pathway figure: Functional Characterization of UDP-Glycosyltransferases Involved in Anti-viral Lignan Glycosides Biosynthesis in Isatis indigotica
Paper: Functional Characterization of UDP-Glycosyltransferases Involved in Anti-viral Lignan Glycosides Biosynthesis in Isatis indigotica. Yuping Tan, et al. Front Plant Sci. 2022;13:921815. PMC9237620, F1

Caption: Schematic for the putative biosynthetic pathway of O-glycosylation toward lignans in I. indigotica.
